SBML model, repository KevinJChen/cellcollective: T Cell Receptor Signaling (part 1 of 3)

Publication: PMID 17722974

Cellular decisions are determined by complex molecular interaction networks. Large-scale signaling networks are currently being reconstructed, but the kinetic parameters and quantitative data that would allow for dynamic modeling are still scarce. Therefore, computational studies based upon the structure of these networks are of great interest. Here, a methodology relying on a logical formalism is applied to the functional analysis of the complex signaling network governing the activation of T cells via the T cell receptor, the CD4/CD8 co-receptors, and the accessory signaling receptor CD28. Our large-scale Boolean model, which comprises 94 nodes and 123 interactions and is based upon well-established qualitative knowledge from primary T cells, reveals important structural features (e.g., feedback loops and network-wide dependencies) and recapitulates the global behavior of this network for an array of published data on T cell activation in wild-type and knock-out conditions. More importantly, the model predicted unexpected signaling events after antibody-mediated perturbation of CD28 and after genetic knockout of the kinase Fyn that were subsequently experimentally validated. Finally, we show that the logical model reveals key elements and potential failure modes in network functioning and provides candidates for missing links. In summary, our large-scale logical model for T cell activation proved to be a promising in silico tool, and it inspires immunologists to ask new questions. We think that it holds valuable potential in foreseeing the effects of drugs and network modifications.

Compartments: extracellular; cytosol

Species
- unknown_input: symbol S_2; in extracellular; fixed. External node of the T Cell Receptor Signaling (2007) paper.
- lckr_input: symbol S_4; in extracellular; fixed. External node of the T Cell Receptor Signaling (2007) paper.
- unknown_input2: symbol S_32; in extracellular; fixed. External node of the T Cell Receptor Signaling (2007) paper.
- cd28_input: symbol S_39; in extracellular; fixed. External node of the T Cell Receptor Signaling (2007) paper.
- tcrlig_input: symbol S_55; in extracellular; fixed. External node of the T Cell Receptor Signaling (2007) paper.
- unknown_input3: symbol S_75; in extracellular; fixed. External node of the T Cell Receptor Signaling (2007) paper.
- cd4: symbol S_94; in extracellular; fixed. External node of the T Cell Receptor Signaling (2007) paper.
- cd45: symbol S_1; in cytosol; initial 0; levels 0-1. Protein Tyrosine Phosphatase, receptor type, C UniProt ID: P08575
- card11a: symbol S_3; in cytosol; initial 0; levels 0-1. Complex of CARD11, CARMA1, and BCL10, which is their fully active form Caspase recruitment domain-containing protein 11, UniProt ID: Q9BXL7
- tcrp: symbol S_5; in cytosol; initial 0; levels 0-1. Represents a T-cell Receptor phosphorylated [1].
- rac1p2: symbol S_6; in cytosol; initial 0; levels 0-1. Ras-related C3 botulinum toxin substrate 1 UniProt ID: P63000 In this model, rac1p2 represents a
- shp1: symbol S_7; in cytosol; initial 0; levels 0-1. Recommended name: Tyrosine-protein phosphatase non-receptor type 6
- gab2: symbol S_8; in cytosol; initial 0; levels 0-1. GRB2-associated-binding protein 2 UniProt ID: Q9UQC2
- abl: symbol S_9; in cytosol; initial 0; levels 0-1. c-abl oncogene 1, non-receptor tyrosine kinase UniProt ID: P
- pdk1: symbol S_10; in cytosol; initial 0; levels 0-1. PDK1 = pyruvate dehydrogenase kinase, isozyme 1 UniProt ID: O15530 Gene Name: PDK1
- bcl10: symbol S_11; in cytosol; initial 0; levels 0-1
- mek: symbol S_12; in cytosol; initial 0; levels 0-1. mitogen-activated protein kinase kinase 1 MAP2K5: UniProt Accession ID: Q13163 MAP2K6: UniProt Accession ID: P52564 MAP2K3: UniProt Accession ID: P467
- lckp1: symbol S_13; in cytosol; initial 0; levels 0-1. This node indicates a CD4-dependent pool of lck. [1] Tyrosine-protein kinase Lck
- mlk3: symbol S_14; in cytosol; initial 0; levels 0-1. Mitogen-activated protein kinase kinase kinase 11 UniProt ID: Q16584
- p21c: symbol S_15; in cytosol; initial 0; levels 0-1. Cyclin-dependent kinase inhibitor 1 UniProt ID: P38936
- erk: symbol S_16; in cytosol; initial 0; levels 0-1. From the paper [1]: MAPK1 = mitogen-activated protein kinase 1 UniProt ID: P28482 Gene Name: MAPK1 Gene ID: 5594 MAPK3 = mitogen-activated protein kinase 3
- camk2: symbol S_17; in cytosol; initial 0; levels 0-1. Calcium/calmodulin-dependent protein kinase type II subunit beta UniProt ID: Q13554
- xx: symbol S_18; in cytosol; initial 0; levels 0-1. Yet unidentified kinase known to be activated by cdc28 and to activate vav1 [1].
- vav1: symbol S_19; in cytosol; initial 0; levels 0-1. Proto-oncogene vav UniProt ID: P15498
- p70s: symbol S_20; in cytosol; initial 0; levels 0-1. Ribosomal protein S6 kinase, 70kDa, polypeptide 1 UniProt ID: P23443
- ikkg: symbol S_21; in cytosol; initial 0; levels 0-1. Recommended name: NF-kappa-B essential modulator
- gadd45: symbol S_22; in cytosol; initial 0; levels 0-1. Growth arrest and DNA damage-inducible protein GADD45 alpha UniProt ID: P24522
- ras: symbol S_23; in cytosol; initial 0; levels 0-1. Raspberry Ras-like protein 2 (RAS) UniProt ID: P04388 Gene Name: ras
- gads: symbol S_24; in cytosol; initial 0; levels 0-1. Scaffolding protein GRB2-related adapter protein 2 (GADS)
- gsk3: symbol S_25; in cytosol; initial 0; levels 0-1. Glycogen synthase kinase 3 Either:
- ip3: symbol S_26; in cytosol; initial 0; levels 0-1. Inositol 1,4,5-trisphosphate Gene Name: IP3 Gene ID: 24019742
- nfat: symbol S_27; in cytosol; initial 0; levels 0-1. nuclear factor of activated T-cells, cytoplasmic, calcineurin-dependent (NFAT homolog)
- Dummy: symbol S_28; in cytosol; initial 0; levels 0-1
- calpr1: symbol S_29; in cytosol; initial 0; levels 0-1
- csk: symbol S_30; in cytosol; initial 0; levels 0-1. c-src tyrosine kinase UniProt ID: P41240
- ap1: symbol S_31; in cytosol; initial 0; levels 0-1. AP-1 complex subunit gamma-1 UniProt ID: O43747 Gene Name: JUN Gene ID: 3725
- cd28: symbol S_33; in cytosol; initial 0; levels 0-1. T-cell-specific surface glycoprotein CD28
- rac1r: symbol S_34; in cytosol; initial 0; levels 0-1. Ras-related C3 botulinum toxin substrate 1 UniProt ID: P63000 In this model, rac1pr represents a
- fkhr: symbol S_35; in cytosol; initial 0; levels 0-1. Forkhead box protein O1 UniProt ID: Q12778
- ca: symbol S_36; in cytosol; initial 0; levels 0-1. Calcium Ion PubChem ID:
- p38: symbol S_37; in cytosol; initial 0; levels 0-1. MAPK11 = mitogen-activated protein kinase 11 UniProt ID: Q15759 Gene Name: MAPK11
- nfkb: symbol S_38; in cytosol; initial 0; levels 0-1. nuclear factor of kappa light polypeptide gene enhancer in B-cells 1 & RELA
- ikb: symbol S_40; in cytosol; initial 0; levels 0-1. Represents the inhibitor of nuclear factor kappa-B. Inhibitor of nuclear factor kappa-B kinase subunit beta UniProt ID: O14920 Gene Name:&nb
- jnk: symbol S_41; in cytosol; initial 0; levels 0-1. MAPK8 = mitogen-activated protein kinase 8 UniProt ID: P45983 Gene Name: MAPK8 Gene ID: 5599 MAPK9 = mitogen-activated protein kinase 9
- slp76: symbol S_42; in cytosol; initial 0; levels 0-1. Recommended name: Lymphocyte cytosolic protein 2
- ccblp1: symbol S_43; in cytosol; initial 0; levels 0-1. Recommended name: E3 ubiquitin-protein ligase CBL
- fos: symbol S_44; in cytosol; initial 0; levels 0-1. FBJ murine osteosarcoma viral oncogene homolog UniProt ID: P01100 Gene Name: FOS Gene ID: 2353
- mekk1: symbol S_45; in cytosol; initial 0; levels 0-1. Mitogen-activated protein kinase kinase kinase 1 UniProt ID: Q13233
- pten: symbol S_46; in cytosol; initial 0; levels 0-1. PTEN = phosphatase and tensin homolog UniProt ID: P60484 Gene Name: PTEN Gene ID: 5
- rlk: symbol S_47; in cytosol; initial 0; levels 0-1. Tyrosine-protein kinase TXK Alternative name(s):
- bclxl: symbol S_48; in cytosol; initial 0; levels 0-1. Bcl-2-like protein 1 (BCL2L1) UniProt Accession ID: Q07817 B-cell CLL/lymphoma2 (BCL2) UniProt Accession ID: P10415
- pi3k: symbol S_49; in cytosol; initial 0; levels 0-1. PIK3CA = phosphoinositide-3-kinase, catalytic, alpha polypeptide UniProt ID: P42336